Organism: Metamycoplasma hominis (Mycoplasma hominis)

Sub-pathway: UMP from uracil
Step 1 of 1: Uracil phosphoribosyltransferase, gene upp, UniProt P43049, EC 2.4.2.9
  UMP + diphosphate = 5-phospho-alpha-D-ribose 1-diphosphate + uracil [RHEA:13017]
  Cofactors: Mg(2+)
  Regulation: Allosterically activated by GTP.
  Function: Catalyzes the conversion of uracil and 5-phospho-alpha-D-ribose 1-diphosphate (PRPP) to UMP and diphosphate.
  Evidence for the pathway: by sequence model

Pathway: UMP biosynthesis via salvage pathway (pyrimidine metabolism) in Metamycoplasma hominis (Mycoplasma hominis).
